Arginine and Proline Metabolism (SMP0000020, PW000010)

Organism: Homo sapiens
Category: Metabolite Pathway / Metabolic

Description:
The arginine and proline metabolism pathway illustrates the biosynthesis and metabolism of several amino acids including arginine, ornithine, proline, citrulline, and glutamate in mammals. In adult mammals, the synthesis of arginine takes place primarily through the intestinal-renal axis (PMID: 19030957). In particular, the amino acid citrulline is first synthesized from several other amino acids (glutamine, glutamate, and proline) in the mitochondria of the intestinal enterocytes (PMID: 9806879). The mitochondrial synthesis of citrulline starts with the deamination of glutamine to glutamate via mitochondrial glutaminase. The resulting mitochondrial glutamate is converted into 1-pyrroline-5-carboxylate via pyrroline-5-carboxylate synthase (P5CS). Alternately, the 1-pyrroline-5-carboxylate can be generated from mitochondrial proline via proline oxidase (PO). Ornithine aminotransferase (OAT) then converts the mitochondrial 1-pyrroline-5-carboxylate into ornithine and the enzyme ornithine carbamoyltransferase (OCT -- using carbamoyl phosphate) converts the ornithine to citrulline (PMID: 19030957). After this, the mitochondrial citrulline is released from the small intestine enterocytes and into the bloodstream where it is taken up by the kidneys for arginine production. Once the citrulline enters the kidney cells, the cytosolic enzyme argininosuccinate synthetase (ASS) will combine citrulline with aspartic acid to generate argininosuccinic acid. After this step, the enzyme argininosuccinate lyase (ASL) will remove fumarate from argininosuccinic acid to generate arginine. The resulting arginine can either stay in the cytosol where it is converted to ornithine via arginase I (resulting in the production of urea) or it can be transported into the mitochondria where it is decomposed into ornithine and urea via arginase II. The resulting mitochondrial ornithine can then be acted on by the enzyme ornithine amino transferase (OAT), which combines alpha-ketoglutarate with ornithine to produce glutamate and 1-pyrroline-5-carboxylate. The mitochondrial enzyme pyrroline-5-carboxylate dehydrogenase (P5CD) acts on the resulting 1-pyrroline-5-carboxylate (using NADPH as a cofactor) to generate glutamate. Alternately, the mitochondrial 1-pyrroline-5-carboxylate can be exported into the kidney cell’s cytosol where the enzyme pyrroline-5-carboxylate reductase (P5CR) can convert it to proline. While citrulline-to-arginine production primarily occurs in the kidney, citrulline is readily converted into arginine in other cell types, including adipocytes, endothelial cells, myocytes, macrophages, and neurons. Interestingly, chickens and cats cannot produce citrulline via glutamine/glutamate due to a lack of a functional pyrroline-5-carboxylate synthase (P5CS) in their enterocytes (PMID: 19030957).

Steps:
1. Carbon dioxide + 2 Adenosine triphosphate + Ammonia + Water => Carbamoyl phosphate + Phosphoric acid + 2 Adenosine diphosphate; catalyst: Carbamoyl-phosphate synthase [ammonia], mitochondrial (CPS1); EC 6.3.4.16; in Mitochondrion
2. Carbamoyl phosphate + Ornithine => Citrulline + Phosphate; catalyst: Ornithine carbamoyltransferase, mitochondrial (OTC); EC 2.1.3.3; in Mitochondrial Matrix
3. Transport: 0 Citrulline [Mitochondrial Matrix] + Ornithine [Cytoplasm] => 0 Citrulline [Cytoplasm] + Ornithine [Mitochondrial Matrix]; transporter: Mitochondrial ornithine transporter 1 (SLC25A15)
4. L-Aspartic acid + Citrulline + Adenosine triphosphate => Adenosine monophosphate + Argininosuccinic acid + Pyrophosphate; catalyst: Argininosuccinate synthase (ASS1); EC 6.3.4.5; in Cytoplasm
5. 2 Argininosuccinic acid => Fumaric acid + L-Arginine; catalyst: Argininosuccinate lyase (ASL); EC 4.3.2.1; in Cytoplasm
6. L-Arginine + Water => Ornithine + Urea; catalyst: Arginase-1 (ARG1); EC 3.5.3.1; in Cytoplasm
7. 4 Oxygen + 2 L-Arginine + 3 NADPH => 2 Nitric oxide + 3 NADP + 2 N(omega)-Hydroxyarginine + 4 Water; catalyst: Nitric-oxide synthase, brain (NOS1); EC 1.14.13.39; in Cell Membrane
8. Glycine + L-Arginine <=> Guanidoacetic acid + Ornithine; catalyst: Glycine amidinotransferase, mitochondrial (GATM); EC 2.1.4.1; in Mitochondrial Matrix
9. Guanidoacetic acid + S-Adenosylmethionine => Creatine + S-Adenosylhomocysteine; catalyst: Guanidinoacetate N-methyltransferase (GAMT); EC 2.1.1.2; in Cytoplasm
10. Creatine + Adenosine triphosphate => Phosphocreatine + Adenosine diphosphate; catalyst: Creatine kinase B-type (CKB); EC 2.7.3.2; in Cytoplasm
11. L-Arginine + tRNA(Arg) + Adenosine triphosphate => Adenosine monophosphate + Pyrophosphate + L-Arginyl-tRNA(Arg); catalyst: Probable arginine--tRNA ligase, mitochondrial (RARS2); EC 6.1.1.19; in Mitochondrial Matrix
12. Oxoglutaric acid + Ornithine <=> L-Glutamic γ-semialdehyde + L-Glutamic acid; catalyst: Ornithine aminotransferase, mitochondrial (OAT); EC 2.6.1.13; in Mitochondrial Matrix
13. Water + L-Glutamic acid + NAD => Ammonia + Oxoglutaric acid + NADH; catalyst: Glutamate dehydrogenase 1, mitochondrial (GLUD1); EC 1.4.1.3; in Mitochondrial Matrix
14. L-Glutamic γ-semialdehyde + Water + NAD => L-Glutamic acid + NADH + Hydrogen Ion; catalyst: Delta-1-pyrroline-5-carboxylate dehydrogenase, mitochondrial (ALDH4A1); EC 1.2.1.88; in Mitochondrial Matrix
15. L-Glutamic γ-semialdehyde <=> 1-Pyrroline-5-carboxylic acid; spontaneous; in Mitochondrial Matrix
16. 2 Water + 1-Pyrroline-5-carboxylic acid + NAD <=> L-Glutamic acid + NADH; catalyst: Delta-1-pyrroline-5-carboxylate dehydrogenase, mitochondrial (ALDH4A1); EC 1.2.1.88; in Mitochondrial Matrix
17. 1-Pyrroline-5-carboxylic acid <=> L-Proline; catalyst: Proline dehydrogenase 1, mitochondrial (PRODH); EC 1.5.5.2; in Mitochondrial Matrix
18. L-Proline => D-Proline; in Cytosol
19. D-Proline + Water + Oxygen => 1-Pyrroline-2-carboxylic acid + Hydrogen peroxide + Ammonia; catalyst: D-amino-acid oxidase (DAO); EC 1.4.3.3; in Lysosome
20. Adenosine triphosphate + tRNA(Pro) + L-Proline => Adenosine monophosphate + L-Prolyl-tRNA(Pro) + Pyrophosphate; catalyst: Bifunctional glutamate/proline--tRNA ligase (EPRS1); EC 6.1.1.17; in Cytoplasm
21. L-Proline + NAD => 1-Pyrroline-5-carboxylic acid + NADH; catalyst: Pyrroline-5-carboxylate reductase 2 (PYCR2); EC 1.5.1.2; in Cytoplasm
22. Oxygen + Oxoglutaric acid + L-Proline => 4-Hydroxyproline + Carbon dioxide + Succinic acid; catalyst: Prolyl 4-hydroxylase (P4HA3); EC 1.14.11.2; in Cytoplasm
23. Water + 4-Hydroxyproline + Oxygen => 1-Pyrroline-4-hydroxy-2-carboxylate + Hydrogen peroxide + Ammonia; catalyst: D-amino-acid oxidase (DAO); EC 1.4.3.3; in Lysosome
24. 4-Hydroxyproline <=> Pyrroline hydroxycarboxylic acid; catalyst: Proline dehydrogenase 1, mitochondrial (PRODH); EC 1.5.5.2; in Mitochondrial Matrix
25. NAD + Water + Pyrroline hydroxycarboxylic acid => 4-Hydroxy-L-glutamic acid + NADPH; catalyst: Delta-1-pyrroline-5-carboxylate dehydrogenase, mitochondrial (ALDH4A1); EC 1.2.1.88; in Mitochondrion
26. Oxalacetic acid + 4-Hydroxy-L-glutamic acid => L-Aspartic acid + 4-Hydroxy-2-oxoglutaric acid; catalyst: Aspartate aminotransferase, cytoplasmic (GOT1); in Cytosol
27. 4-Hydroxy-L-glutamic acid <=> L-4-Hydroxyglutamate semialdehyde; catalyst: Proline dehydrogenase 1, mitochondrial (PRODH); EC 1.5.5.2; in Mitochondrion
28. NAD + 4-Hydroxy-L-glutamic acid + Water => NADPH + L-4-Hydroxyglutamate semialdehyde; catalyst: Delta-1-pyrroline-5-carboxylate dehydrogenase, mitochondrial (ALDH4A1); EC 1.2.1.88; in Mitochondrion
29. Pyrroline hydroxycarboxylic acid <=> L-4-Hydroxyglutamate semialdehyde; spontaneous; in Mitochondrion
30. 4-Hydroxyproline + NAD => NADH + Pyrroline hydroxycarboxylic acid; catalyst: Pyrroline-5-carboxylate reductase 2 (PYCR2); EC 1.5.1.2; in Cytoplasm

Linked pathways:
D-Arginine and D-Ornithine Metabolism (SMP0000036) via Ornithine, L-Arginine; Alanine Metabolism (SMP0000055) via L-Aspartic acid; Citric Acid Cycle (SMP0000057) via Fumaric acid

Proteins:
Delta-1-pyrroline-5-carboxylate dehydrogenase, mitochondrial (ALDH4A1, P30038); Ornithine aminotransferase, mitochondrial (OAT, P04181); Carbamoyl-phosphate synthase [ammonia], mitochondrial (CPS1, P31327); Probable arginine--tRNA ligase, mitochondrial (RARS2, Q5T160); Proline dehydrogenase 1, mitochondrial (PRODH, O43272); Bifunctional glutamate/proline--tRNA ligase (EPRS1, P07814); Prolyl 4-hydroxylase subunit alpha-3 (P4HA3, Q7Z4N8); Aspartate aminotransferase, cytoplasmic (GOT1, P17174); Pyrroline-5-carboxylate reductase 2 (PYCR2, Q96C36); Arginase-1 (ARG1, P05089); Argininosuccinate lyase (ASL, P04424); Glycine amidinotransferase, mitochondrial (GATM, P50440); Creatine kinase B-type (CKB, P12277); D-amino-acid oxidase (DAO, P14920); Argininosuccinate synthase (ASS1, P00966); Mitochondrial ornithine transporter 1 (SLC25A15, Q9Y619); Nitric oxide synthase, brain (NOS1, P29475); Ornithine carbamoyltransferase, mitochondrial (OTC, P00480); Guanidinoacetate N-methyltransferase (GAMT, Q14353); Glutamate dehydrogenase 1, mitochondrial (GLUD1, P00367)

Metabolites:
1-Pyrroline-2-carboxylic acid; 1-Pyrroline-4-hydroxy-2-carboxylate; 1-Pyrroline-5-carboxylic acid; 4-Hydroxy-2-oxoglutaric acid; 4-Hydroxy-L-glutamic acid; 4-Hydroxyproline; Adenosine diphosphate; Adenosine monophosphate; Adenosine triphosphate; Ammonia; Argininosuccinic acid; Carbamoyl phosphate; Carbon dioxide; Citrulline; Creatine; D-Proline; Fumaric acid; Glycine; Guanidoacetic acid; Hydrogen Ion; Hydrogen peroxide; L-4-Hydroxyglutamate semialdehyde; L-Arginine; L-Aspartic acid; L-Glutamic acid; L-Glutamic γ-semialdehyde; L-Proline; N(omega)-Hydroxyarginine; NAD; NADH; NADP; NADPH; Nitric oxide; Ornithine; Oxalacetic acid; Oxoglutaric acid; Oxygen; Phosphate; Phosphocreatine; Phosphoric acid; Pyrophosphate; Pyrroline hydroxycarboxylic acid; S-Adenosylhomocysteine; S-Adenosylmethionine; Succinic acid; Urea; Water

References:
PMID 19030957, PMID 9806879, PMID 6194510, PMID 6321498, PMID 11941481, PMID 3391281, PMID 3463959, PMID 2644168, PMID 9711878, PMID 12955727, PMID 11474210, PMID 3426581, PMID 3377777, PMID 3399399, PMID 3456579